Reaction: precursor Z hydrate (MNXM1103916) + MONOMER0-4125 (MNXM570877) = Molybdopterin (MNXM1365591) + EG11597-MONOMER (MNXM511687)
Not balanced or not checked.

The same reaction in each source database:
- ModelSEED: Precursor Z + MONOMER0-4125 = Molybdopterin + EG11597-MONOMER

Names: RXN0-2787.c

Source identifiers: ModelSEED rxn28627
MetaNetX MNXR178400
